MNXR181887: aldehyde dehydrogenase [NAD(P)+]

Reaction: abieta-7,13-dien-18-al + NADP(+) + H2O = NADPH + all-cis-8,11,14,17-icosatetraenoic acid
Not balanced or not checked.
EC numbers: 1.2.1.5 (aldehyde dehydrogenase [NAD(P)(+)])

The same reaction in each source database:
- ModelSEED rxn36576 (aldehyde dehydrogenase [NAD(P)+]; ALDEHYDE-DEHYDROGENASE-NADORNOP+-RXN.c.metaexp.CPD-8121_CPD-8693_NADP_NADPH; ALDH; aldehyde:NAD(P)+ oxidoreductase): H2O + NADP + Abietal = NADPH + eicosatetraenoate
